An enzyme

Reaction
  L-aspartate + (3R)-5-guanidino-3-methyl-2-oxopentanoate = oxaloacetate + (3R)-3-methyl-L-arginine

Reactions in KEGG
  L-Aspartate + (3R)-5-Guanidino-3-methyl-2-oxopentanoate <=> Oxaloacetate + (3R)-3-Methyl-L-arginine (R13306)

Substrates
  L-aspartate; (3R)-5-guanidino-3-methyl-2-oxopentanoate

Products
  oxaloacetate; (3R)-3-methyl-L-arginine

This enzyme is L-aspartate:5-guanidino-3-methyl-2-oxopentanoate transaminase.
EC 2.6.1.126
Class: Transferases > Transferring nitrogenous groups > Transaminases
Systematic name: L-aspartate:5-guanidino-3-methyl-2-oxopentanoate aminotransferase
Also called: argM (gene name); mrsB (gene name)

Comment
  Requires pyridoxal 5'-phosphate. The enzyme, characterized from several bacterial species, participates in the biosynthesis of the rare amino acid (3R)-3-methyl-L-arginine. The enzyme from Streptomyces arginensis also catalyses the activity of EC 2.6.1.125, L-arginine:2-oxoglutarate transaminase.

Orthologs
  L-arginine:2-oxoglutarate/L-aspartate:5-guanidino-3-methyl-2-oxopentanoate transaminase (argM, K27543)

History
  EC 2.6.1.126 created 2024

References
  Braun SD et al. Identification of the biosynthetic gene cluster for 3-methylarginine, a toxin produced by Pseudomonas syringae pv. syringae 22d/93. Appl Environ Microbiol 76:2500-8 (2010) PMID:20190091
  Feng J et al. Biosynthesis of the beta-methylarginine residue of peptidyl nucleoside arginomycin in Streptomyces arginensis NRRL 15941. Appl Environ Microbiol 80:5021-7 (2014) PMID:24907335
